# SWI/SNF-related matrix-associated actin-dependent regulator of chromatin subfamily A member 2/4
KEGG ortholog K11647
Symbol: SMARCA2_4
EC: 5.6.2.-

Pathways
- ATP-dependent chromatin remodeling (map03082)
- Thermogenesis (map04714)
- Hepatocellular carcinoma (map05225)

Diseases
- Autosomal dominant intellectual developmental disorder (H00773)
- Rhabdoid predisposition syndrome (H01134)
- Nicolaides-Baraitser syndrome (H01402)
- Coffin-Siris syndrome (H01403)
- Otosclerosis (H02828)
- Blepharophimosis-impaired intellectual development syndrome (H02974)

Functional classification
- KEGG Orthology (KO) > Brite Hierarchies > Protein families: genetic information processing > Transcription machinery
- KEGG Orthology (KO) > Brite Hierarchies > Protein families: genetic information processing > Chromosome and associated proteins
- Transcription machinery > Eukaryotic type > RNA polymerase II system > Coactivators > BAF/PBAF complex
- Chromosome and associated proteins > Eukaryotic type > Histone modification proteins > HDAC complexes > REST complex
- Chromosome and associated proteins > Eukaryotic type > Chromatin remodeling factors > BAF complex
- Chromosome and associated proteins > Eukaryotic type > Chromatin remodeling factors > PBAF complex
- Chromosome and associated proteins > Eukaryotic type > Chromatin remodeling factors > GBAF(ncBAF) complex

Genes in model organisms
- Homo sapiens (human): SMARCA2, SMARCA4
- Mus musculus (house mouse): Smarca4, Smarca2
- Drosophila melanogaster (fruit fly): brm
- Caenorhabditis elegans (nematode): swsn-4
- Arabidopsis thaliana (thale cress): BRM
- Rattus norvegicus (rat): Smarca4, Smarca2
- Danio rerio (zebrafish): smarca4b, smarca2, smarca4a
- Oryza sativa japonica (Japanese rice): 4328058

References
- Trotter KW and Archer TK. The BRG1 transcriptional coregulator. Nucl Recept Signal 6:e004 (2008) doi:10.1621/nrs.06004
- Chi T. A BAF-centred view of the immune system. Nat Rev Immunol 4:965-77 (2004) doi:10.1038/nri1501
- Muchardt C and Yaniv M. A human homologue of Saccharomyces cerevisiae SNF2/SWI2 and Drosophila brm genes potentiates transcriptional activation by the glucocorticoid receptor. EMBO J 12:4279-90 (1993) PMID:8223438
